Text mining of the figure suggests these Homo sapiens genes: CRK, MAPK14, MAPK1, AIMP2, GRAP2, AHSA1, POLDIP2, MAPK11, MAPK12, MAPK13, MAPK3, MAPK8, MAPK9, MAPK10, APP, AAAS, AAA1, CREB1, CREB3, CREB5, CREB3L1, CREB3L2, CREB3L3, CREB3L4, CREM, ATF1, ATF2, PRKAR1A, PRKAR1B, PRKAR2A, PRKAR2B, PRKACA, PRKACB, PRKACG, ADCY1, ADCY2, ADCY3, ADCY4, ADCY5, ADCY6, ADCY7, ADCY8, ADCY9, ADCY10, PDE4D, XPNPEP1, ATP8A2

Caption: A proposed molecular mechanism of osthole inhibition of neurotoxicity induced by ropivacaine. Ropivacaine inhibits Gαs-coupled receptors and decreases the cAMP levels. Osthole inhibits PDE4D activity to increase cAMP levels and amplify the cAMP/PKA signaling pathway, sequentially leading to elevated CREB levels, CREB overexpression inhibits p-P38/MAPK signaling and decreases apoptosis of SH-SY5Y cells induced by ropivacaine.
Paper: Osthole-Mediated Inhibition of Neurotoxicity Induced by Ropivacaine via Amplification of the Cyclic Adenosine Monophosphate Signaling Pathway. WeiBing Wang, et al. Dose Response. 2022 Jan-Mar;20(1):15593258221088092. PMC8980408, F7
Pathway figure: Osthole-Mediated Inhibition of Neurotoxicity Induced by Ropivacaine via Amplification of the Cyclic Adenosine Monophosphate Signaling Pathway
